RNA Polymerase I
Signalling relations curated in SPIKE. Organism: Homo sapiens.
Role: Transcription of rRNA

J. Mol. Biol. (1998) 275, 43-53

- Complex with members: POLR1A, POLR1B, POLR1C, POLR1D, POLR1E, RRN3, TAF1B, TAF1C, UBTF
- Upstream: SIRT7 activates (+) RNA Polymerase I by dephosphorylation, acting on POLR1B [Ford 2006, PMID 16618798]